3,4'-dihydroxyflavone
Mus musculus, Comparative Toxicogenomics Database, MeSH C559991

Effects on cell and tissue processes:
- 3,4'-dihydroxyflavone inhibits the reaction [INS protein results in increased establishment of protein localization to plasma membrane], in 3T3-L1 Cells (PMID 30591588)
- 3,4'-dihydroxyflavone inhibits the reaction [[INS protein results in increased establishment of protein localization to plasma membrane] which affects the localization of SLC2A4 protein], in 3T3-L1 Cells (PMID 30591588)
